Heterotrimeric GPCR signaling pathway (through G alpha q, PLC beta and ERK cascade) ( GPCR signaling (G alpha q) ) (part 5 of 14)
Source: INOH, through Pathway Commons. Organism: Homo sapiens.
The pairs below are inferred automatically from reactions and complexes. Any citations are for those, not for the pair itself. Where INOH names a whole class, such as kinases, every member is listed, tested or not.

Binary relations derived from the pathway's reactions:
- Found in complexes with one another: DRD2, IL16 [PMID 14734786].
- Found in complexes with one another: DRD2, IL17A [PMID 14734786].
- Found in complexes with one another: DRD2, IL18 [PMID 14734786].
- Found in complexes with one another: DRD2, IL1A [PMID 14734786].
- Found in complexes with one another: DRD2, IL1B [PMID 14734786].
- Found in complexes with one another: DRD2, IL3 [PMID 14734786].
- Found in complexes with one another: DRD2, IL4 [PMID 14734786].
- Found in complexes with one another: DRD2, IL5 [PMID 14734786].
- Found in complexes with one another: DRD2, IL6 [PMID 14734786].
- Found in complexes with one another: DRD2, IL7 [PMID 14734786].
- Found in complexes with one another: DRD2, IL9 [PMID 14734786].
- Found in complexes with one another: DRD2, INHA [PMID 14734786].
- Found in complexes with one another: DRD2, INHBA [PMID 14734786].
- Found in complexes with one another: DRD2, INHBB [PMID 14734786].
- Found in complexes with one another: DRD2, INHBC [PMID 14734786].
- Found in complexes with one another: DRD2, INHBE [PMID 14734786].
- Found in complexes with one another: DRD2, INS [PMID 14734786].
- Found in complexes with one another: DRD2, JAG1 [PMID 14734786].
- Found in complexes with one another: DRD2, JAG2 [PMID 14734786].
- Found in complexes with one another: DRD2, KITLG [PMID 14734786].
- Found in complexes with one another: DRD2, KNG1 [PMID 14734786].
- Found in complexes with one another: DRD2, LEP [PMID 14734786].
- Found in complexes with one another: DRD2, LHB [PMID 14734786].
- Found in complexes with one another: DRD2, LIF [PMID 14734786].
- Found in complexes with one another: DRD2, LTA [PMID 14734786].
- Found in complexes with one another: DRD2, MLN [PMID 14734786].
- Found in complexes with one another: DRD2, MSTN [PMID 14734786].
- Found in complexes with one another: DRD2, NDP [PMID 14734786].
- Found in complexes with one another: DRD2, NGF [PMID 14734786].
- Found in complexes with one another: DRD2, NODAL [PMID 14734786].
- Found in complexes with one another: DRD2, NPPA [PMID 14734786].
- Found in complexes with one another: DRD2, NPY [PMID 14734786].
- Found in complexes with one another: DRD2, NRG1 [PMID 14734786].
- Found in complexes with one another: DRD2, NRG2 [PMID 14734786].
- Found in complexes with one another: DRD2, NRG3 [PMID 14734786].
- Found in complexes with one another: DRD2, NRG4 [PMID 14734786].
- Found in complexes with one another: DRD2, NTF3 [PMID 14734786].
- Found in complexes with one another: DRD2, NTF4 [PMID 14734786].
- Found in complexes with one another: DRD2, OXT [PMID 14734786].
- Found in complexes with one another: DRD2, PDGFA [PMID 14734786].
- Found in complexes with one another: DRD2, PDGFB [PMID 14734786].
- Found in complexes with one another: DRD2, POMC [PMID 14734786].
- Found in complexes with one another: DRD2, PPY [PMID 14734786].
- Found in complexes with one another: DRD2, PRL [PMID 14734786].
- Found in complexes with one another: DRD2, PRLH [PMID 14734786].
- Found in complexes with one another: DRD2, PYY [PMID 14734786].
- Found in complexes with one another: DRD2, SCT [PMID 14734786].
- Found in complexes with one another: DRD2, SHH [PMID 14734786].
- Found in complexes with one another: DRD2, SST [PMID 14734786].
- Found in complexes with one another: DRD2, TAC1 [PMID 14734786].
- Found in complexes with one another: DRD2, TAC3 [PMID 14734786].
- Found in complexes with one another: DRD2, TGFA [PMID 14734786].
- Found in complexes with one another: DRD2, TGFB1 [PMID 14734786].
- Found in complexes with one another: DRD2, TGFB2 [PMID 14734786].
- Found in complexes with one another: DRD2, TGFB3 [PMID 14734786].
- Found in complexes with one another: DRD2, THPO [PMID 14734786].
- Found in complexes with one another: DRD2, TNF [PMID 14734786].
- Found in complexes with one another: DRD2, TNFSF10 [PMID 14734786].
- Found in complexes with one another: DRD2, TRH [PMID 14734786].
- Found in complexes with one another: DRD2, TSHB [PMID 14734786].
- Found in complexes with one another: DRD2, TXLNA [PMID 14734786].
- Found in complexes with one another: DRD2, VEGFA [PMID 14734786].
- Found in complexes with one another: DRD2, VEGFB [PMID 14734786].
- Found in complexes with one another: DRD2, VEGFC [PMID 14734786].
- Found in complexes with one another: DRD2, VEGFD [PMID 14734786].
- Found in complexes with one another: DRD2, VIP [PMID 14734786].
- Found in complexes with one another: DRD2, WNT1 [PMID 14734786].
- Found in complexes with one another: DRD2, WNT10A [PMID 14734786].
- Found in complexes with one another: DRD2, WNT10B [PMID 14734786].
- Found in complexes with one another: DRD2, WNT11 [PMID 14734786].
- Found in complexes with one another: DRD2, WNT16 [PMID 14734786].
- Found in complexes with one another: DRD2, WNT2 [PMID 14734786].
- Found in complexes with one another: DRD2, WNT2B [PMID 14734786].
- Found in complexes with one another: DRD2, WNT3 [PMID 14734786].
- Found in complexes with one another: DRD2, WNT3A [PMID 14734786].
- Found in complexes with one another: DRD2, WNT4 [PMID 14734786].
- Found in complexes with one another: DRD2, WNT5A [PMID 14734786].
- Found in complexes with one another: DRD2, WNT5B [PMID 14734786].
- Found in complexes with one another: DRD2, WNT6 [PMID 14734786].
- Found in complexes with one another: DRD2, WNT7A [PMID 14734786].
- Found in complexes with one another: DRD2, WNT7B [PMID 14734786].
- Found in complexes with one another: DRD2, WNT8A [PMID 14734786].
- Found in complexes with one another: DRD2, WNT8B [PMID 14734786].
- Found in complexes with one another: DRD2, WNT9A [PMID 14734786].
- Found in complexes with one another: DRD2, WNT9B [PMID 14734786].
- Found in complexes with one another: DRD3, GNAQ, GNB3, GNGT2 [PMID 14734786].
- Found in complexes with one another: DRD3, GNB5 [PMID 14734786].
- Found in complexes with one another: AGT, DRD3 [PMID 14734786].
- Found in complexes with one another: AREG, DRD3 [PMID 14734786].
- Found in complexes with one another: AVP, DRD3 [PMID 14734786].
- Found in complexes with one another: BDNF, DRD3 [PMID 14734786].
- Found in complexes with one another: BMP10, DRD3 [PMID 14734786].
- Found in complexes with one another: BMP15, DRD3 [PMID 14734786].
- Found in complexes with one another: BMP2, DRD3 [PMID 14734786].
- Found in complexes with one another: BMP3, DRD3 [PMID 14734786].
- Found in complexes with one another: BMP4, DRD3 [PMID 14734786].
- Found in complexes with one another: BMP5, DRD3 [PMID 14734786].
- Found in complexes with one another: BMP6, DRD3 [PMID 14734786].
- Found in complexes with one another: BMP7, DRD3 [PMID 14734786].
- Found in complexes with one another: BMP8B, DRD3 [PMID 14734786].
- Found in complexes with one another: BTC, DRD3 [PMID 14734786].
- Found in complexes with one another: CALCA, DRD3 [PMID 14734786].
- Found in complexes with one another: CALCB, DRD3 [PMID 14734786].
- Found in complexes with one another: CCK, DRD3 [PMID 14734786].
- Found in complexes with one another: CD40LG, DRD3 [PMID 14734786].
- Found in complexes with one another: CD80, DRD3 [PMID 14734786].
- Found in complexes with one another: CD86, DRD3 [PMID 14734786].
- Found in complexes with one another: CGA, DRD3 [PMID 14734786].
- Found in complexes with one another: CRH, DRD3 [PMID 14734786].
- Found in complexes with one another: CSF2, DRD3 [PMID 14734786].
- Found in complexes with one another: CSF3, DRD3 [PMID 14734786].
- Found in complexes with one another: CXCL8, DRD3 [PMID 14734786].
- Found in complexes with one another: DBI, DRD3 [PMID 14734786].
- Found in complexes with one another: DHH, DRD3 [PMID 14734786].
- Found in complexes with one another: DLL1, DRD3 [PMID 14734786].
- Found in complexes with one another: DLL3, DRD3 [PMID 14734786].
- Found in complexes with one another: DLL4, DRD3 [PMID 14734786].
- Found in complexes with one another: DRD3, EDN1 [PMID 14734786].
- Found in complexes with one another: DRD3, EDN2 [PMID 14734786].
- Found in complexes with one another: DRD3, EDN3 [PMID 14734786].
- Found in complexes with one another: DRD3, EGF [PMID 14734786].
- Found in complexes with one another: DRD3, EPO [PMID 14734786].
- Found in complexes with one another: DRD3, EREG [PMID 14734786].
- Found in complexes with one another: DRD3, FASLG [PMID 14734786].
- Found in complexes with one another: DRD3, FGF1 [PMID 14734786].
- Found in complexes with one another: DRD3, FGF10 [PMID 14734786].
- Found in complexes with one another: DRD3, FGF11 [PMID 14734786].
- Found in complexes with one another: DRD3, FGF13 [PMID 14734786].
- Found in complexes with one another: DRD3, FGF14 [PMID 14734786].
- Found in complexes with one another: DRD3, FGF16 [PMID 14734786].
- Found in complexes with one another: DRD3, FGF17 [PMID 14734786].
- Found in complexes with one another: DRD3, FGF18 [PMID 14734786].
- Found in complexes with one another: DRD3, FGF19 [PMID 14734786].
- Found in complexes with one another: DRD3, FGF2 [PMID 14734786].
- Found in complexes with one another: DRD3, FGF20 [PMID 14734786].
- Found in complexes with one another: DRD3, FGF21 [PMID 14734786].
- Found in complexes with one another: DRD3, FGF22 [PMID 14734786].
- Found in complexes with one another: DRD3, FGF23 [PMID 14734786].
- Found in complexes with one another: DRD3, FGF3 [PMID 14734786].
- Found in complexes with one another: DRD3, FGF4 [PMID 14734786].
- Found in complexes with one another: DRD3, FGF5 [PMID 14734786].
- Found in complexes with one another: DRD3, FGF6 [PMID 14734786].
- Found in complexes with one another: DRD3, FGF7 [PMID 14734786].
- Found in complexes with one another: DRD3, FGF8 [PMID 14734786].
- Found in complexes with one another: DRD3, FGF9 [PMID 14734786].
- Found in complexes with one another: DRD3, FSHB [PMID 14734786].
- Found in complexes with one another: DRD3, GAL [PMID 14734786].
- Found in complexes with one another: DRD3, GAST [PMID 14734786].
- Found in complexes with one another: DRD3, GCG [PMID 14734786].
- Found in complexes with one another: DRD3, GDF10 [PMID 14734786].
- Found in complexes with one another: DRD3, GDF11 [PMID 14734786].
- Found in complexes with one another: DRD3, GDF2 [PMID 14734786].
- Found in complexes with one another: DRD3, GDF3 [PMID 14734786].
- Found in complexes with one another: DRD3, GDF5 [PMID 14734786].
- Found in complexes with one another: DRD3, GDF6 [PMID 14734786].
- Found in complexes with one another: DRD3, GDF7 [PMID 14734786].
- Found in complexes with one another: DRD3, GDF9 [PMID 14734786].
- Found in complexes with one another: DRD3, GDNF [PMID 14734786].
- Found in complexes with one another: DRD3, GH1 [PMID 14734786].
- Found in complexes with one another: DRD3, GHRH [PMID 14734786].
- Found in complexes with one another: DRD3, GIP [PMID 14734786].
- Found in complexes with one another: DRD3, GNRH1 [PMID 14734786].
- Found in complexes with one another: DRD3, GRP [PMID 14734786].
- Found in complexes with one another: DRD3, HBEGF [PMID 14734786].
- Found in complexes with one another: DRD3, HGF [PMID 14734786].
- Found in complexes with one another: DRD3, IFNA1 [PMID 14734786].
- Found in complexes with one another: DRD3, IFNA10 [PMID 14734786].
- Found in complexes with one another: DRD3, IFNA13 [PMID 14734786].
- Found in complexes with one another: DRD3, IFNA14 [PMID 14734786].
- Found in complexes with one another: DRD3, IFNA16 [PMID 14734786].
- Found in complexes with one another: DRD3, IFNA17 [PMID 14734786].
- Found in complexes with one another: DRD3, IFNA2 [PMID 14734786].
- Found in complexes with one another: DRD3, IFNA21 [PMID 14734786].
- Found in complexes with one another: DRD3, IFNA4 [PMID 14734786].
- Found in complexes with one another: DRD3, IFNA5 [PMID 14734786].
- Found in complexes with one another: DRD3, IFNA6 [PMID 14734786].
- Found in complexes with one another: DRD3, IFNA7 [PMID 14734786].
- Found in complexes with one another: DRD3, IFNA8 [PMID 14734786].
- Found in complexes with one another: DRD3, IFNB1 [PMID 14734786].
- Found in complexes with one another: DRD3, IFNG [PMID 14734786].
- Found in complexes with one another: DRD3, IFNW1 [PMID 14734786].
- Found in complexes with one another: DRD3, IGF1 [PMID 14734786].
- Found in complexes with one another: DRD3, IGF2 [PMID 14734786].
- Found in complexes with one another: DRD3, IHH [PMID 14734786].
- Found in complexes with one another: DRD3, IL10 [PMID 14734786].
- Found in complexes with one another: DRD3, IL11 [PMID 14734786].
- Found in complexes with one another: DRD3, IL12A [PMID 14734786].
- Found in complexes with one another: DRD3, IL12B [PMID 14734786].
- Found in complexes with one another: DRD3, IL13 [PMID 14734786].
- Found in complexes with one another: DRD3, IL15 [PMID 14734786].
- Found in complexes with one another: DRD3, IL16 [PMID 14734786].
- Found in complexes with one another: DRD3, IL17A [PMID 14734786].
- Found in complexes with one another: DRD3, IL18 [PMID 14734786].
- Found in complexes with one another: DRD3, IL1A [PMID 14734786].
- Found in complexes with one another: DRD3, IL1B [PMID 14734786].
- Found in complexes with one another: DRD3, IL3 [PMID 14734786].
- Found in complexes with one another: DRD3, IL4 [PMID 14734786].
- Found in complexes with one another: DRD3, IL5 [PMID 14734786].
- Found in complexes with one another: DRD3, IL6 [PMID 14734786].
- Found in complexes with one another: DRD3, IL7 [PMID 14734786].
- Found in complexes with one another: DRD3, IL9 [PMID 14734786].
- Found in complexes with one another: DRD3, INHA [PMID 14734786].
- Found in complexes with one another: DRD3, INHBA [PMID 14734786].
- Found in complexes with one another: DRD3, INHBB [PMID 14734786].
- Found in complexes with one another: DRD3, INHBC [PMID 14734786].
- Found in complexes with one another: DRD3, INHBE [PMID 14734786].
- Found in complexes with one another: DRD3, INS [PMID 14734786].
- Found in complexes with one another: DRD3, JAG1 [PMID 14734786].
- Found in complexes with one another: DRD3, JAG2 [PMID 14734786].
- Found in complexes with one another: DRD3, KITLG [PMID 14734786].
- Found in complexes with one another: DRD3, KNG1 [PMID 14734786].
- Found in complexes with one another: DRD3, LEP [PMID 14734786].
- Found in complexes with one another: DRD3, LHB [PMID 14734786].
- Found in complexes with one another: DRD3, LIF [PMID 14734786].
- Found in complexes with one another: DRD3, LTA [PMID 14734786].
- Found in complexes with one another: DRD3, MLN [PMID 14734786].
- Found in complexes with one another: DRD3, MSTN [PMID 14734786].
- Found in complexes with one another: DRD3, NDP [PMID 14734786].
- Found in complexes with one another: DRD3, NGF [PMID 14734786].
- Found in complexes with one another: DRD3, NODAL [PMID 14734786].
- Found in complexes with one another: DRD3, NPPA [PMID 14734786].
- Found in complexes with one another: DRD3, NPY [PMID 14734786].
- Found in complexes with one another: DRD3, NRG1 [PMID 14734786].
- Found in complexes with one another: DRD3, NRG2 [PMID 14734786].
- Found in complexes with one another: DRD3, NRG3 [PMID 14734786].
- Found in complexes with one another: DRD3, NRG4 [PMID 14734786].
- Found in complexes with one another: DRD3, NTF3 [PMID 14734786].
- Found in complexes with one another: DRD3, NTF4 [PMID 14734786].
- Found in complexes with one another: DRD3, OXT [PMID 14734786].
- Found in complexes with one another: DRD3, PDGFA [PMID 14734786].
- Found in complexes with one another: DRD3, PDGFB [PMID 14734786].
- Found in complexes with one another: DRD3, POMC [PMID 14734786].
- Found in complexes with one another: DRD3, PPY [PMID 14734786].
- Found in complexes with one another: DRD3, PRL [PMID 14734786].
- Found in complexes with one another: DRD3, PRLH [PMID 14734786].
- Found in complexes with one another: DRD3, PYY [PMID 14734786].
- Found in complexes with one another: DRD3, SCT [PMID 14734786].
- Found in complexes with one another: DRD3, SHH [PMID 14734786].
- Found in complexes with one another: DRD3, SST [PMID 14734786].
- Found in complexes with one another: DRD3, TAC1 [PMID 14734786].
- Found in complexes with one another: DRD3, TAC3 [PMID 14734786].
- Found in complexes with one another: DRD3, TGFA [PMID 14734786].
- Found in complexes with one another: DRD3, TGFB1 [PMID 14734786].
- Found in complexes with one another: DRD3, TGFB2 [PMID 14734786].
- Found in complexes with one another: DRD3, TGFB3 [PMID 14734786].
- Found in complexes with one another: DRD3, THPO [PMID 14734786].
- Found in complexes with one another: DRD3, TNF [PMID 14734786].
- Found in complexes with one another: DRD3, TNFSF10 [PMID 14734786].
- Found in complexes with one another: DRD3, TRH [PMID 14734786].
- Found in complexes with one another: DRD3, TSHB [PMID 14734786].
- Found in complexes with one another: DRD3, TXLNA [PMID 14734786].
- Found in complexes with one another: DRD3, VEGFA [PMID 14734786].
- Found in complexes with one another: DRD3, VEGFB [PMID 14734786].
- Found in complexes with one another: DRD3, VEGFC [PMID 14734786].
- Found in complexes with one another: DRD3, VEGFD [PMID 14734786].
- Found in complexes with one another: DRD3, VIP [PMID 14734786].
- Found in complexes with one another: DRD3, WNT1 [PMID 14734786].
- Found in complexes with one another: DRD3, WNT10A [PMID 14734786].
- Found in complexes with one another: DRD3, WNT10B [PMID 14734786].
- Found in complexes with one another: DRD3, WNT11 [PMID 14734786].
- Found in complexes with one another: DRD3, WNT16 [PMID 14734786].
- Found in complexes with one another: DRD3, WNT2 [PMID 14734786].
- Found in complexes with one another: DRD3, WNT2B [PMID 14734786].
- Found in complexes with one another: DRD3, WNT3 [PMID 14734786].
- Found in complexes with one another: DRD3, WNT3A [PMID 14734786].
- Found in complexes with one another: DRD3, WNT4 [PMID 14734786].
- Found in complexes with one another: DRD3, WNT5A [PMID 14734786].
- Found in complexes with one another: DRD3, WNT5B [PMID 14734786].
- Found in complexes with one another: DRD3, WNT6 [PMID 14734786].
- Found in complexes with one another: DRD3, WNT7A [PMID 14734786].
- Found in complexes with one another: DRD3, WNT7B [PMID 14734786].
- Found in complexes with one another: DRD3, WNT8A [PMID 14734786].
- Found in complexes with one another: DRD3, WNT8B [PMID 14734786].
- Found in complexes with one another: DRD3, WNT9A [PMID 14734786].
- Found in complexes with one another: DRD3, WNT9B [PMID 14734786].
- Found in complexes with one another: DRD4, GNAQ, GNB3, GNGT2 [PMID 14734786].
- Found in complexes with one another: DRD4, GNB5 [PMID 14734786].
- Found in complexes with one another: AGT, DRD4 [PMID 14734786].
- Found in complexes with one another: AREG, DRD4 [PMID 14734786].
- Found in complexes with one another: AVP, DRD4 [PMID 14734786].
- Found in complexes with one another: BDNF, DRD4 [PMID 14734786].
- Found in complexes with one another: BMP10, DRD4 [PMID 14734786].
- Found in complexes with one another: BMP15, DRD4 [PMID 14734786].
- Found in complexes with one another: BMP2, DRD4 [PMID 14734786].
- Found in complexes with one another: BMP3, DRD4 [PMID 14734786].
- Found in complexes with one another: BMP4, DRD4 [PMID 14734786].
- Found in complexes with one another: BMP5, DRD4 [PMID 14734786].
- Found in complexes with one another: BMP6, DRD4 [PMID 14734786].
- Found in complexes with one another: BMP7, DRD4 [PMID 14734786].
- Found in complexes with one another: BMP8B, DRD4 [PMID 14734786].
- Found in complexes with one another: BTC, DRD4 [PMID 14734786].
- Found in complexes with one another: CALCA, DRD4 [PMID 14734786].
- Found in complexes with one another: CALCB, DRD4 [PMID 14734786].
- Found in complexes with one another: CCK, DRD4 [PMID 14734786].
- Found in complexes with one another: CD40LG, DRD4 [PMID 14734786].
- Found in complexes with one another: CD80, DRD4 [PMID 14734786].
- Found in complexes with one another: CD86, DRD4 [PMID 14734786].
- Found in complexes with one another: CGA, DRD4 [PMID 14734786].
- Found in complexes with one another: CRH, DRD4 [PMID 14734786].
- Found in complexes with one another: CSF2, DRD4 [PMID 14734786].
- Found in complexes with one another: CSF3, DRD4 [PMID 14734786].
- Found in complexes with one another: CXCL8, DRD4 [PMID 14734786].
- Found in complexes with one another: DBI, DRD4 [PMID 14734786].
- Found in complexes with one another: DHH, DRD4 [PMID 14734786].
- Found in complexes with one another: DLL1, DRD4 [PMID 14734786].
- Found in complexes with one another: DLL3, DRD4 [PMID 14734786].
- Found in complexes with one another: DLL4, DRD4 [PMID 14734786].
- Found in complexes with one another: DRD4, EDN1 [PMID 14734786].
- Found in complexes with one another: DRD4, EDN2 [PMID 14734786].
- Found in complexes with one another: DRD4, EDN3 [PMID 14734786].
- Found in complexes with one another: DRD4, EGF [PMID 14734786].
- Found in complexes with one another: DRD4, EPO [PMID 14734786].
- Found in complexes with one another: DRD4, EREG [PMID 14734786].
- Found in complexes with one another: DRD4, FASLG [PMID 14734786].
- Found in complexes with one another: DRD4, FGF1 [PMID 14734786].
- Found in complexes with one another: DRD4, FGF10 [PMID 14734786].
- Found in complexes with one another: DRD4, FGF11 [PMID 14734786].
- Found in complexes with one another: DRD4, FGF13 [PMID 14734786].
- Found in complexes with one another: DRD4, FGF14 [PMID 14734786].
- Found in complexes with one another: DRD4, FGF16 [PMID 14734786].
- Found in complexes with one another: DRD4, FGF17 [PMID 14734786].
- Found in complexes with one another: DRD4, FGF18 [PMID 14734786].
- Found in complexes with one another: DRD4, FGF19 [PMID 14734786].
- Found in complexes with one another: DRD4, FGF2 [PMID 14734786].
- Found in complexes with one another: DRD4, FGF20 [PMID 14734786].
- Found in complexes with one another: DRD4, FGF21 [PMID 14734786].
- Found in complexes with one another: DRD4, FGF22 [PMID 14734786].
- Found in complexes with one another: DRD4, FGF23 [PMID 14734786].
- Found in complexes with one another: DRD4, FGF3 [PMID 14734786].
- Found in complexes with one another: DRD4, FGF4 [PMID 14734786].
- Found in complexes with one another: DRD4, FGF5 [PMID 14734786].
- Found in complexes with one another: DRD4, FGF6 [PMID 14734786].
- Found in complexes with one another: DRD4, FGF7 [PMID 14734786].
- Found in complexes with one another: DRD4, FGF8 [PMID 14734786].
- Found in complexes with one another: DRD4, FGF9 [PMID 14734786].
- Found in complexes with one another: DRD4, FSHB [PMID 14734786].
- Found in complexes with one another: DRD4, GAL [PMID 14734786].
- Found in complexes with one another: DRD4, GAST [PMID 14734786].
- Found in complexes with one another: DRD4, GCG [PMID 14734786].
- Found in complexes with one another: DRD4, GDF10 [PMID 14734786].
- Found in complexes with one another: DRD4, GDF11 [PMID 14734786].
- Found in complexes with one another: DRD4, GDF2 [PMID 14734786].
- Found in complexes with one another: DRD4, GDF3 [PMID 14734786].
- Found in complexes with one another: DRD4, GDF5 [PMID 14734786].
- Found in complexes with one another: DRD4, GDF6 [PMID 14734786].
- Found in complexes with one another: DRD4, GDF7 [PMID 14734786].
- Found in complexes with one another: DRD4, GDF9 [PMID 14734786].
- Found in complexes with one another: DRD4, GDNF [PMID 14734786].
- Found in complexes with one another: DRD4, GH1 [PMID 14734786].
- Found in complexes with one another: DRD4, GHRH [PMID 14734786].
- Found in complexes with one another: DRD4, GIP [PMID 14734786].
- Found in complexes with one another: DRD4, GNRH1 [PMID 14734786].
- Found in complexes with one another: DRD4, GRP [PMID 14734786].
- Found in complexes with one another: DRD4, HBEGF [PMID 14734786].
- Found in complexes with one another: DRD4, HGF [PMID 14734786].
- Found in complexes with one another: DRD4, IFNA1 [PMID 14734786].
- Found in complexes with one another: DRD4, IFNA10 [PMID 14734786].
- Found in complexes with one another: DRD4, IFNA13 [PMID 14734786].
- Found in complexes with one another: DRD4, IFNA14 [PMID 14734786].
- Found in complexes with one another: DRD4, IFNA16 [PMID 14734786].
- Found in complexes with one another: DRD4, IFNA17 [PMID 14734786].
- Found in complexes with one another: DRD4, IFNA2 [PMID 14734786].
- Found in complexes with one another: DRD4, IFNA21 [PMID 14734786].
- Found in complexes with one another: DRD4, IFNA4 [PMID 14734786].
- Found in complexes with one another: DRD4, IFNA5 [PMID 14734786].
- Found in complexes with one another: DRD4, IFNA6 [PMID 14734786].
- Found in complexes with one another: DRD4, IFNA7 [PMID 14734786].
- Found in complexes with one another: DRD4, IFNA8 [PMID 14734786].
- Found in complexes with one another: DRD4, IFNB1 [PMID 14734786].
- Found in complexes with one another: DRD4, IFNG [PMID 14734786].
- Found in complexes with one another: DRD4, IFNW1 [PMID 14734786].
- Found in complexes with one another: DRD4, IGF1 [PMID 14734786].
- Found in complexes with one another: DRD4, IGF2 [PMID 14734786].
- Found in complexes with one another: DRD4, IHH [PMID 14734786].
- Found in complexes with one another: DRD4, IL10 [PMID 14734786].
- Found in complexes with one another: DRD4, IL11 [PMID 14734786].
- Found in complexes with one another: DRD4, IL12A [PMID 14734786].
- Found in complexes with one another: DRD4, IL12B [PMID 14734786].
- Found in complexes with one another: DRD4, IL13 [PMID 14734786].
- Found in complexes with one another: DRD4, IL15 [PMID 14734786].
- Found in complexes with one another: DRD4, IL16 [PMID 14734786].
- Found in complexes with one another: DRD4, IL17A [PMID 14734786].
- Found in complexes with one another: DRD4, IL18 [PMID 14734786].
- Found in complexes with one another: DRD4, IL1A [PMID 14734786].
- Found in complexes with one another: DRD4, IL1B [PMID 14734786].
- Found in complexes with one another: DRD4, IL3 [PMID 14734786].
- Found in complexes with one another: DRD4, IL4 [PMID 14734786].
- Found in complexes with one another: DRD4, IL5 [PMID 14734786].
- Found in complexes with one another: DRD4, IL6 [PMID 14734786].
- Found in complexes with one another: DRD4, IL7 [PMID 14734786].
- Found in complexes with one another: DRD4, IL9 [PMID 14734786].
- Found in complexes with one another: DRD4, INHA [PMID 14734786].
- Found in complexes with one another: DRD4, INHBA [PMID 14734786].
- Found in complexes with one another: DRD4, INHBB [PMID 14734786].
- Found in complexes with one another: DRD4, INHBC [PMID 14734786].
- Found in complexes with one another: DRD4, INHBE [PMID 14734786].
- Found in complexes with one another: DRD4, INS [PMID 14734786].
- Found in complexes with one another: DRD4, JAG1 [PMID 14734786].
- Found in complexes with one another: DRD4, JAG2 [PMID 14734786].
- Found in complexes with one another: DRD4, KITLG [PMID 14734786].
- Found in complexes with one another: DRD4, KNG1 [PMID 14734786].
- Found in complexes with one another: DRD4, LEP [PMID 14734786].
- Found in complexes with one another: DRD4, LHB [PMID 14734786].
- Found in complexes with one another: DRD4, LIF [PMID 14734786].
- Found in complexes with one another: DRD4, LTA [PMID 14734786].
- Found in complexes with one another: DRD4, MLN [PMID 14734786].
- Found in complexes with one another: DRD4, MSTN [PMID 14734786].
- Found in complexes with one another: DRD4, NDP [PMID 14734786].
- Found in complexes with one another: DRD4, NGF [PMID 14734786].
- Found in complexes with one another: DRD4, NODAL [PMID 14734786].
- Found in complexes with one another: DRD4, NPPA [PMID 14734786].
- Found in complexes with one another: DRD4, NPY [PMID 14734786].
- Found in complexes with one another: DRD4, NRG1 [PMID 14734786].
- Found in complexes with one another: DRD4, NRG2 [PMID 14734786].
- Found in complexes with one another: DRD4, NRG3 [PMID 14734786].
- Found in complexes with one another: DRD4, NRG4 [PMID 14734786].
- Found in complexes with one another: DRD4, NTF3 [PMID 14734786].
- Found in complexes with one another: DRD4, NTF4 [PMID 14734786].
- Found in complexes with one another: DRD4, OXT [PMID 14734786].
- Found in complexes with one another: DRD4, PDGFA [PMID 14734786].
- Found in complexes with one another: DRD4, PDGFB [PMID 14734786].
- Found in complexes with one another: DRD4, POMC [PMID 14734786].
- Found in complexes with one another: DRD4, PPY [PMID 14734786].
- Found in complexes with one another: DRD4, PRL [PMID 14734786].
- Found in complexes with one another: DRD4, PRLH [PMID 14734786].
- Found in complexes with one another: DRD4, PYY [PMID 14734786].
- Found in complexes with one another: DRD4, SCT [PMID 14734786].
- Found in complexes with one another: DRD4, SHH [PMID 14734786].